Vmn1r22 (MGI:MGI:2159459)
Organism: Mus musculus
Type: Gene Ontology causal activity model

Annotated activities:
- Vmn1r22 acts causally upstream of or within response to pheromone [sequence similarity: PMID 11802169]
- Vmn1r22 has pheromone binding [sequence similarity: PMID 11802169]
- Vmn1r22 has pheromone receptor activity [sequence similarity: PMID 11802169]
Other statements:
- Vmn1r22 (located in plasma membrane) [sequence similarity: PMID 11802169]